Relations of Homo sapiens TET1 in Comparative Toxicogenomics Database, through Pathway Commons
This database curates links between chemicals and genes. Its gene-to-gene pairs are inferred by rule, often only because both genes are linked to the same chemical, so the cited papers may not show a direct effect.

TET1 changes the state of GSTP1 [PMID 33388378]; OGG1 [PMID 33388378].
TET1 controls expression of ANGPTL4 [PMID 34571076]; CDKN2A [PMID 31551408]; GCLC [PMID 23940045]; GSTP1 [PMID 33388378]; OGG1 [PMID 33388378]; SFN [PMID 23940045]; TDG [PMID 33388378]; TET2 [PMID 33388378].
TET1 has its expression controlled by NOG [PMID 27188386]; TET2 [PMID 33388378].
TET1 has its state changed by ABCC2 [PMID 29681089, 31551408]; AGTR1 [PMID 26599707, 31551408]; APP [PMID 31551408, 33971107]; BICD1 [PMID 31551408, 31846791]; CAT [PMID 30477822, 31551408]; CDH13 [PMID 30476760, 31551408]; CYP1A1 [PMID 29627601, 29681089, 31551408]; CYP1A2 [PMID 29681089, 31551408]; CYP2B6 [PMID 29681089, 31551408]; CYP2C19 [PMID 29681089, 31551408]; CYP2D6 [PMID 29681089, 31551408]; GEMIN4 [PMID 31551408]; GRB14 [PMID 27281273, 31551408]; GSTP1 [PMID 22228263, 24117884, 30477822, 31551408]; IL1F10 [PMID 31551408, 31846791]; IL1RN [PMID 31551408, 31846791]; IL6 [PMID 25133672, 26911440, 31551408]; KCNQ1 [PMID 27281273, 31551408]; MIR149 [PMID 31551408, 34331613]; NAT2 [PMID 29681089, 31551408]; PRKAA2 [PMID 29753072, 31551408]; PSEN1 [PMID 31551408, 33971107]; PTPRD [PMID 27281273, 31551408]; SLCO1B1 [PMID 29681089, 31551408]; SLCO1B3 [PMID 29681089, 31551408].
TET1 has its state changed by SOD2 [PMID 30477822, 31551408]; TAB2 [PMID 31551408]; TRPV1 [PMID 26599707, 31551408]; UBE2E2 [PMID 27281273, 31551408]; VPS26A [PMID 27281273, 31551408]; XPC [PMID 26655675, 31551408].
TET1 is affected by 2,3,7,8-tetrachlorodibenzodioxine [PMID 20106945, 21632981]; 4,4'-sulfonyldiphenol [PMID 33297965, 37834465]; L-ascorbic acid [PMID 33388378]; N(alpha)-methyl-L-tryptophan [PMID 31054353]; N-acetyl-L-cysteine [PMID 28153600, 31551408]; N-methyl-4-phenylpyridinium [PMID 24810058]; S-(1,2-dichlorovinyl)-L-cysteine [PMID 33725128, 35811015]; Silver [PMID 26014281]; acrylamide [PMID 30807115, 32763439]; aflatoxin B1 [PMID 21632981, 27153756]; aristolochic acid A [PMID 33212167]; atrazine [PMID 22378314]; azathioprine [PMID 22623647]; benzo[a]pyrene [PMID 20106945, 21632981, 26001963, 27901495]; bisphenol F [PMID 31601247]; butanal [PMID 26079696]; carbamazepine [PMID 25979313]; cyclosporin A [PMID 20106945, 21632981, 25562108]; dicrotophos [PMID 28302478]; dorsomorphin [PMID 27188386]; doxorubicin [PMID 29803840]; glutathione [PMID 28153600]; hydrogen peroxide [PMID 37121742]; hydroquinone [PMID 23940045]; ibuprofen [PMID 29665328].
TET1 is affected by lead(0) [PMID 31636367]; lipopolysaccharide [PMID 35811015]; melphalan [PMID 22363485]; methotrexate [PMID 24449571]; methylmercury chloride [PMID 23179753, 27188386]; nickel atom [PMID 34571076]; paracetamol [PMID 29665328]; pentanal [PMID 26079696]; perfluorooctane-1-sulfonic acid [PMID 37834465]; perfluorooctanoic acid [PMID 32068100, 37834465]; phenylmercury acetate [PMID 26272509, 27188386]; quercetin [PMID 21632981]; resorcinol [PMID 22623647]; sodium arsenite [PMID 29175454, 29301061, 33388378]; tert-butyl hydroperoxide [PMID 27509014]; thimerosal [PMID 27188386]; valproic acid [PMID 23179753, 25979313, 27188386, 28001369, 29427782].
TET1 is in a complex with CDKN2A; CTCF; KDM2A.